Bone morphogenetic protein (BMP) signalling pathway and its roles in development and disease
Cellular Signalling Networks in High Altitude Pulmonary Hypertension: From Canonical Pathways to Emerging Targets. Sheng Ding, et al. Cell Prolif. 2026 Apr;59(4). PMC13052123, F4

The bone morphogenetic protein (BMP) signalling pathway and its roles in development and disease. Ligand binding to a BMP receptor complex initiates intracellular SMAD‐dependent signalling to regulate gene expression. This pathway is critical for normal development, such as directing Muller glial cell differentiation in the postnatal retina. ETA receptor is a major cause of heritable pulmonary arterial hypertension, leading to aberrant signalling and increased cardiac cell hypertrophy and proliferation. BMP signalling is essential for tissue homeostasis and its dysregulation underlies HAPH pathologies
